# DNMT3L
Organism: Homo sapiens

Complexes listed under this subunit:
DNMT3L x3 [PDB; PDB:2pv0, PDB:2pvc]